Ortholog: cyclin-D-binding Myb-like transcription factor 1
KEGG ortholog K21625
Symbol: DMTF1, DMP1

Functional classification
  KEGG Orthology (KO) > Brite Hierarchies > Protein families: genetic information processing > Transcription factors
  Transcription factors > Eukaryotic type > Helix-turn-helix > Tryptophan clusters Myb, Myb-like factors

Genes in model organisms
  Homo sapiens (human): DMTF1
  Mus musculus (house mouse): Dmtf1
  Rattus norvegicus (rat): Dmtf1, Dmtf1-ps3
  Danio rerio (zebrafish): dmtf1

References
  Hirai H and Sherr CJ. Interaction of D-type cyclins with a novel myb-like transcription factor, DMP1. Mol Cell Biol 16:6457-67 (1996) PMID:8887674
  Sreeramaneni R et al. Ras-Raf-Arf signaling critically depends on the Dmp1 transcription factor. Mol Cell Biol 25:220-32 (2005) PMID:15601844
